Possible Homo sapiens genes, matched automatically to the figure's text: RHOA, CDK5, PLK1, CCNB1

Caption: Schematic of microtubule dynamics regulated by interconnected pathways coordinating polymerization and depolymerization. RhoA-ROCK-formin-GSK3β signaling promotes polymerization via end-binding proteins (EBs), which recruit TOG-domain proteins like XMAP215, to MT plus-ends. Destabilization is mediated by stathmin (inactivated by CDK1-cyclin B1, RSK2, or IL-10-NFκB-CDC2 pathways) and balanced by stabilizing MAPs like tau, modulated by GSK3β, CDK5, and MARKs. XMAP215-EB1 interactions and tau binding ensure spatiotemporal precision. While CLASPs collaborate with EBs, their link to Rho GTPases remains unclear. Aurora kinases, Plk1, and other regulators further integrate signals, highlighting a complex network balancing dynamic MT remodeling. These signaling pathways regulate microtubules (the green tube in Figure 5) by polymerization, depolymerization or destabilization. Red arrows: the sequence of signals activation; black arrows: the direction of microtubule dynamics
Paper: FGF-Mediated Axon Guidance: Role of Downstream Signaling Pathways in Cytoskeletal Control. Jiyuan Li, et al. Cells. 2025 Jun;14(11). PMC12153588, F5
Pathway figure: Microtubule dynamics regulated by interconnected pathways coordinating polymerization and depolymerization
